Reaction: 19-4-hydroxyphenyl-nonadecanoyl-PpsAE + diphosphate + AMP = 19-(4-hydroxyphenyl)nonadecanoate + ATP + ACP
Not balanced or not checked.
Compounds:
- 19-4-hydroxyphenyl-nonadecanoyl-PpsAE (MNXM1091389; seedM:cpd36332), C39H66N3O10PS*2, charge 0, SMILES [*][NH2+][C@@H](COP(=O)([O-])OCC(C)(C)[C@@H](O)C(=O)NCCC(=O)NCCSC(=O)CCCCCCCCCCCCCCCCCCC1=CC=C(O)C=C1)C([*])=O
- diphosphate (MNXM11; chebi:33019), HO7P2, charge -3, SMILES [H]OP(=O)([O-])OP(=O)([O-])[O-]
- AMP (MNXM728294; chebi:456215), C10H12N5O7P, charge -2, SMILES NC1=NC=NC2=C1N=CN2[C@@H]1O[C@H](COP(=O)([O-])[O-])[C@@H](O)[C@H]1O
- 19-(4-hydroxyphenyl)nonadecanoate (MNXM162734; chebi:91236), C25H41O3, charge -1, SMILES O=C([O-])CCCCCCCCCCCCCCCCCCC1=CC=C(O)C=C1
- ATP (MNXM3; chebi:30616), C10H12N5O13P3, charge -4, SMILES NC1=NC=NC2=C1N=CN2[C@@H]1O[C@H](COP(=O)([O-])OP(=O)([O-])OP(=O)([O-])[O-])[C@@H](O)[C@H]1O
- ACP (MNXM740696; seedM:cpd11493)

The same reaction in each source database:
- ModelSEED: ATP + ACP + 19-(4-hydroxyphenyl)nonadecanoate = PPi + AMP + 19-4-hydroxyphenyl-nonadecanoyl-PpsAE

Names: 4-hydroxyphenylalkanoate adenylyltransferase FadD29
EC numbers: 6.2.1.51 (4-hydroxyphenylalkanoate adenylyltransferase FadD29)
Source identifiers: ModelSEED rxn44361
MetaNetX MNXR185683
